Curated chemical-gene interactions, Comparative Toxicogenomics Database
Organism: Cavia

Interactions in context:
- monoisoamyl-2,3-dimercaptosuccinate promotes the reaction [the compound inhibits the reaction [sodium arsenite results in decreased expression of ACHE protein]] (PMID 23376091)
- the compound inhibits the reaction [sodium arsenite results in decreased expression of ACHE protein] (PMID 23376091)
- the compound promotes the reaction [monoisoamyl-2,3-dimercaptosuccinate inhibits the reaction [sodium arsenite results in decreased expression of ACHE protein]] (PMID 23376091)
- [the compound co-treated with the compound analog] inhibits the reaction [sodium arsenite results in increased expression of BAX mRNA] (PMID 18163546)
- the compound promotes the reaction [2,3-dimercaptosuccinic acid monocyclohexyl ester inhibits the reaction [sodium arsenite results in increased expression of BAX mRNA]] (PMID 18163546, 23376091)
- the compound promotes the reaction [monoisoamyl-2,3-dimercaptosuccinate inhibits the reaction [sodium arsenite results in increased expression of BAX mRNA]] (PMID 18163546, 23376091)
- [2,3-dimercaptosuccinic acid monocyclohexyl ester co-treated with the compound] inhibits the reaction [sodium arsenite results in decreased expression of BCL2 mRNA] (PMID 18163546)
- [monoisoamyl-2,3-dimercaptosuccinate co-treated with the compound] inhibits the reaction [sodium arsenite results in decreased expression of BCL2 mRNA] (PMID 18163546)
- [the compound analog co-treated with the compound] inhibits the reaction [sodium arsenite results in decreased expression of BCL2 mRNA] (PMID 18163546)
- the compound analog inhibits the reaction [sodium arsenite results in decreased expression of BCL2 mRNA] (PMID 18163546)
- the compound inhibits the reaction [sodium arsenite results in decreased expression of BCL2 mRNA] (PMID 18163546)
- the compound promotes the reaction [2,3-dimercaptosuccinic acid monocyclohexyl ester inhibits the reaction [sodium arsenite results in decreased expression of BCL2 mRNA]] (PMID 23376091)
- the compound promotes the reaction [monoisoamyl-2,3-dimercaptosuccinate inhibits the reaction [sodium arsenite results in decreased expression of BCL2 mRNA]] (PMID 23376091)
- [the compound co-treated with the compound analog] inhibits the reaction [sodium arsenite results in increased activity of CASP3 protein] (PMID 18163546)
- the compound promotes the reaction [2,3-dimercaptosuccinic acid monocyclohexyl ester inhibits the reaction [sodium arsenite results in increased activity of CASP3 protein]] (PMID 18163546, 23376091)
- the compound promotes the reaction [monoisoamyl-2,3-dimercaptosuccinate inhibits the reaction [sodium arsenite results in increased activity of CASP3 protein]] (PMID 18163546, 23376091)
- monoisoamyl-2,3-dimercaptosuccinate promotes the reaction [the compound inhibits the reaction [sodium arsenite results in increased expression of MAOA protein]] (PMID 23376091)
- the compound inhibits the reaction [sodium arsenite results in increased expression of MAOA protein] (PMID 23376091)
- the compound promotes the reaction [monoisoamyl-2,3-dimercaptosuccinate inhibits the reaction [sodium arsenite results in increased expression of MAOA protein]] (PMID 23376091)

Effects on cell and tissue processes:
- the compound promotes the reaction [monoisoamyl-2,3-dimercaptosuccinate inhibits the reaction [sodium arsenite results in increased nitric oxide biosynthetic process]], in Brain (PMID 23376091)
- 2,3-dimercaptosuccinic acid monocyclohexyl ester promotes the reaction [the compound inhibits the reaction [sodium arsenite results in increased reactive oxygen species metabolic process]], in Brain, Neurons, Cells, Cultured (PMID 23376091)
- monoisoamyl-2,3-dimercaptosuccinate promotes the reaction [the compound inhibits the reaction [sodium arsenite results in increased reactive oxygen species metabolic process]], in Brain (PMID 23376091)
- monoisoamyl-2,3-dimercaptosuccinate promotes the reaction [the compound inhibits the reaction [sodium arsenite results in increased reactive oxygen species metabolic process]], in Brain, Neurons, Cells, Cultured (PMID 23376091)
- the compound inhibits the reaction [sodium arsenite results in increased reactive oxygen species metabolic process], in Brain (PMID 23376091)
- the compound inhibits the reaction [sodium arsenite results in increased reactive oxygen species metabolic process], in Brain, Neurons, Cells, Cultured (PMID 23376091)
- the compound promotes the reaction [2,3-dimercaptosuccinic acid monocyclohexyl ester inhibits the reaction [sodium arsenite results in increased reactive oxygen species metabolic process]], in Brain, Neurons, Cells, Cultured (PMID 23376091)
- the compound promotes the reaction [monoisoamyl-2,3-dimercaptosuccinate inhibits the reaction [sodium arsenite results in increased reactive oxygen species metabolic process]], in Brain (PMID 23376091)
- the compound promotes the reaction [monoisoamyl-2,3-dimercaptosuccinate inhibits the reaction [sodium arsenite results in increased reactive oxygen species metabolic process]], in Brain, Neurons, Cells, Cultured (PMID 23376091)
- the compound promotes the reaction [2,3-dimercaptosuccinic acid monocyclohexyl ester inhibits the reaction [sodium arsenite affects regulation of mitochondrial membrane potential]], in Brain (PMID 23376091)
- the compound promotes the reaction [monoisoamyl-2,3-dimercaptosuccinate inhibits the reaction [sodium arsenite affects regulation of mitochondrial membrane potential]], in Brain (PMID 23376091)

Compound: Succimer (MeSH D004113)
